# Glycogen phosphorylase, brain form (gene PYGB, UniProt Q3B7M9, BMDBP01172)

Organism: Bos taurus
Type: enzyme
EC: 2.4.1.1
General function: Carbohydrate transport and metabolism
Specific function: Glycogen phosphorylase that regulates glycogen mobilization. Phosphorylase is an important allosteric enzyme in carbohydrate metabolism. Enzymes from different sources differ in their regulatory mechanisms and in their natural substrates. However, all known phosphorylases share catalytic and structural properties.

## Associated metabolites
ADP; Glucose 6-phosphate; Pyridoxal 5'-phosphate; Glucose 1-phosphate